Pathway: GMP biosynthesis via salvage pathway
Organism: Yersinia pestis

Class: Purine metabolism

Sub-pathway: GMP from guanine
Step 1 of 1: Xanthine-guanine phosphoribosyltransferase, gene gpt (YPO3225), UniProt Q8ZC05, EC 2.4.2.-, 2.4.2.22
  guanine + 5-phospho-alpha-D-ribose 1-diphosphate => GMP + diphosphate [RHEA:25424]
  xanthine + 5-phospho-alpha-D-ribose 1-diphosphate => XMP + diphosphate [RHEA:10800]
  hypoxanthine + 5-phospho-alpha-D-ribose 1-diphosphate => IMP + diphosphate [RHEA:17973]
  Cofactors: Mg(2+)
  Location: Cell inner membrane; Peripheral membrane protein
  Evidence for the pathway: by sequence model
